Pathway figure: Deconstructing the roles of glucocorticoids in adipose tissue biology and the development of central obesity
Paper: Deconstructing the roles of glucocorticoids in adipose tissue biology and the development of central obesity. Mi-Jeong Lee, et al. Biochim Biophys Acta. ;1842(3):473-481. PMC3959161, F2
Text mining of the figure suggests these Homo sapiens genes: LPL, DGAT1, TG, FAS, PCK1, GC

Caption: A. GCs especially when added in the presence of insulin, mimicking the fed state, induce the expression of genes involved in lipid uptake (LPL), TG synthesis (LIPIN, AGPAT, DGAT1) and de novo lipogenesis (ACC, FAS). GCs also increase the expression of genes involved in TG hydrolysis (ATGL, HSL, MGL). GC induction of PCK1 expression is likely to play a role in glyceroneogenesis, contributing to TG synthetic pathway. B. GCs increase lipid turnover in adipose tissue. While GCs are widely cited as lipolytic and thought to increase systemic FFA, they also increase lipid uptake and TG synthesis. Factors that tip this balance toward TG synthesis in a depot-dependent manner may lead to hypertrophy of existing adipocytes and hence affect regional adiposity.
